Relations of Homo sapiens MFSD8 in Comparative Toxicogenomics Database, through Pathway Commons

MFSD8 is affected by acrolein [PMID 32699268]; alpha-pinene [PMID 32699268]; benzo[a]pyrene [PMID 27901495]; copper(II) sulfate [PMID 19549813]; cyclosporin A [PMID 25562108, 27989131]; diazinon [PMID 22964155]; dicrotophos [PMID 28302478]; doxorubicin [PMID 29803840]; methyl methanesulfonate [PMID 23649840]; ozone [PMID 32699268]; perfluorohexanesulfonic acid [PMID 25812627]; perfluorononanoic acid [PMID 25812627]; perfluorooctanoic acid [PMID 25812627]; quercetin [PMID 21632981]; quinolin-8-ol [PMID 21632981]; sodium arsenite [PMID 34032870]; valproic acid [PMID 29154799, 37505509]; volatile organic compound [PMID 32699268].